# BLM (BLM RecQ like helicase)

Organism: Homo sapiens
Source: CollecTRI2
Regulator class: candidate transcription cofactor
Content: signed links from curated resources and from text mining of abstracts (ExTRI2); counts in brackets are statements of an increase or a decrease

Activated targets (16):
- AKT1 (AKT serine/threonine kinase 1): ExTRI2 (3 up, 0 down); PMID 31210839
- AKT1S1 (AKT1 substrate 1): ExTRI2 (3 up, 0 down); PMID 31210839
- CDA (cytidine deaminase): ExTRI2; PMID 26181065
- DNAH8 (dynein axonemal heavy chain 8): ExTRI2 (3 up, 0 down); PMID 21050475, 37267408, 36747637
- EXO1 (exonuclease 1): ExTRI2; PMID 21325134
- FANCD2 (FA complementation group D2): ExTRI2 (4 up, 0 down); PMID 27083049, 35099000
- FANCI (FA complementation group I): ExTRI2; PMID 35099000
- FANCM (FA complementation group M): ExTRI2; PMID 35099000
- FEN1 (flap structure-specific endonuclease 1): ExTRI2 (2 up, 0 down); PMID 15579905
- HFM1 (helicase for meiosis 1): ExTRI2; PMID 12181313
- KRAS (KRas proto-oncogene, GTPase): ExTRI2; PMID 36574142
- MMP14 (matrix metallopeptidase 14): ExTRI2; PMID 10861447
- MYCN (MYCN proto-oncogene, bHLH transcription factor): ExTRI2; PMID 25477524
- PTK2B (protein tyrosine kinase 2 beta): ExTRI2; PMID 31210839
- RAD54L (RAD54 like): ExTRI2 (2 up, 0 down); PMID 21050475, 19671661
- TOP2A (DNA topoisomerase II alpha): ExTRI2; PMID 10569803

Repressed targets (14):
- CDK2 (cyclin dependent kinase 2): ExTRI2; PMID 29386092
- CDKN1A (cyclin dependent kinase inhibitor 1A): ExTRI2 (0 up, 2 down); PMID 36611939, 24832598, 9886565
- CDKN2A (cyclin dependent kinase inhibitor 2A): ExTRI2; PMID 24832598
- HPRT1 (hypoxanthine phosphoribosyltransferase 1): ExTRI2; PMID 20299287
- PARP1 (poly(ADP-ribose) polymerase 1): ExTRI2 (1 up, 1 down); PMID 22542292, 20551068
- PECAM1 (platelet and endothelial cell adhesion molecule 1): ExTRI2; PMID 23750012
- PRKAR1A (protein kinase cAMP-dependent type I regulatory subunit alpha): ExTRI2; PMID 18401830
- PTEN (phosphatase and tensin homolog): ExTRI2; PMID 31210839
- RHOA (ras homolog family member A): ExTRI2 (0 up, 2 down); PMID 36574142
- SLX4 (SLX4 structure-specific endonuclease subunit): ExTRI2; PMID 25990736
- TFAM (transcription factor A, mitochondrial): ExTRI2; PMID 33495511
- TIMP3 (TIMP metallopeptidase inhibitor 3): ExTRI2; PMID 24221409
- TOP3A (DNA topoisomerase III alpha): ExTRI2; PMID 22911760
- TP53 (tumor protein p53): ExTRI2 (1 up, 1 down); PMID 21567087, 16489026, 33948362

Targets with no sign in the literature, given a positive sign by the database's default rules (9):
- ITGAV (integrin subunit alpha V): ExTRI2; PMID 11291042
- CBX5 (chromobox 5): ExTRI2; PMID 29873380
- MYC (MYC proto-oncogene, bHLH transcription factor): ExTRI2; PMID 30639410
- CA2 (carbonic anhydrase 2): ExTRI2; PMID 24184754
- MDM2 (MDM2 proto-oncogene): ExTRI2; PMID 33948362, 9886565
- SOD1 (superoxide dismutase 1): ExTRI2; PMID 26318585
- EZH2 (enhancer of zeste 2 polycomb repressive complex 2 subunit): ExTRI2; PMID 33948362
- RAD51 (RAD51 recombinase): ExTRI2; PMID 24027577, 19671661
- RMI1 (RecQ mediated genome instability 1): ExTRI2; PMID 22645306, 29042194
